A human disease entry

Genes
- PTHR1 (parathyroid hormone 1 receptor)

Pathways
- Neuroactive ligand-receptor interaction (hsa04080)
- Endocrine and other factor-regulated calcium reabsorption (hsa04961)

Name of this disease: Primary failure of tooth eruption
KEGG disease H00680
Category: Digestive system disease

Primary failure of tooth eruption (PFE) is a condition in which tooth retention occurs without mechanical interference. Defects in PTHR1 are the cause of PFE.

Classification
- Human diseases in ICD-11 classification > 13 Diseases of the digestive system > Diseases or disorders of orofacial complex > DA07  Disorders of tooth development or eruption

Cross-references
- ICD-11: DA07.6
- MeSH: C565114
- OMIM: 125350

References
- Ahmad S et al. The clinical features and aetiological basis of primary eruption failure. Eur J Orthod 28:535-40 (2006) doi:10.1093/ejo/cjl033
- Proffit WR and Frazier-Bowers SA. Mechanism and control of tooth eruption: overview and clinical implications. Orthod Craniofac Res 12:59-66 (2009) doi:10.1111/j.1601-6343.2009.01438.x
- Decker E et al. PTHR1 loss-of-function mutations in familial, nonsyndromic primary failure of tooth eruption. Am J Hum Genet 83:781-6 (2008) doi:10.1016/j.ajhg.2008.11.006
